MNXR196869: cyanidin 3-glucoside 7-O-(6-O-(p-hydroxybenzoyl)-glucoside glucosyltransferase

Reaction: cyanidin 3-O-glucoside-7-O-(6-O-(4-O-(glucosyl)-oxybenzoyl)-glucoside) (MNXM1368228) + 4-hydroxybenzoate (MNXM164) + H(+) (MNXM1) = cyanidin 3-O-glucoside-7-O-(6-O-(p-hydroxybenzoyl)-glucoside) (MNXM1368230) + 1-O-(4-hydroxybenzoyl)-beta-D-glucose (MNXM146047)
Mass and charge balanced.
Compounds:
- cyanidin 3-O-glucoside-7-O-(6-O-(4-O-(glucosyl)-oxybenzoyl)-glucoside) (MNXM1368228; metacycM:CPD-16603), C40H44O23, charge 0, SMILES O=C(OC[C@H]1O[C@@H](OC2=CC([O-])=C3C=C(O[C@@H]4O[C@H](CO)[C@@H](O)[C@H](O)[C@H]4O)C(C4=CC=C(O)C(O)=C4)=[O+]C3=C2)[C@H](O)[C@@H](O)[C@@H]1O)C1=CC=C(O[C@@H]2O[C@H](CO)[C@@H](O)[C@H](O)[C@H]2O)C=C1
- 4-hydroxybenzoate (MNXM164; chebi:17879), C7H5O3, charge -1, SMILES O=C([O-])C1=CC=C(O)C=C1
- H(+) (MNXM1; mnx:PROTON), H, charge 1, SMILES [H+]
- cyanidin 3-O-glucoside-7-O-(6-O-(p-hydroxybenzoyl)-glucoside) (MNXM1368230; metacycM:CPD-16602), C34H34O18, charge 0, SMILES O=C(OC[C@H]1O[C@@H](OC2=CC([O-])=C3C=C(O[C@@H]4O[C@H](CO)[C@@H](O)[C@H](O)[C@H]4O)C(C4=CC=C(O)C(O)=C4)=[O+]C3=C2)[C@H](O)[C@@H](O)[C@@H]1O)C1=CC=C(O)C=C1
- 1-O-(4-hydroxybenzoyl)-beta-D-glucose (MNXM146047; chebi:145301), C13H16O8, charge 0, SMILES O=C(O[C@@H]1O[C@H](CO)[C@@H](O)[C@H](O)[C@H]1O)C1=CC=C(O)C=C1
EC numbers: 2.4.1

The same reaction in each source database:
- MetaCyc RXN-15373 (cyanidin 3-glucoside 7-O-(6-O-(p-hydroxybenzoyl)-glucoside glucosyltransferase): cyanidin 3-O-glucoside-7-O-(6-O-(p-hydroxybenzoyl)-glucoside) + 1-O-4-hydroxybenzoyl-beta-D-glucose => cyanidin 3-O-glucoside-7-O-(6-O-(4-O-(glucosyl)-oxybenzoyl)-glucoside) + 4-hydroxybenzoate + H+
